Curated chemical-gene interactions, Comparative Toxicogenomics Database
Organism: Mus musculus

Effects on cell and tissue processes:
- the compound results in increased cell population proliferation, in Stomach, Epithelial Cells, Cell Line (PMID 15845872)
- Y 27632 inhibits the reaction [the compound results in increased cell population proliferation], in Stomach, Epithelial Cells, Cell Line (PMID 15845872)

Compound: glycine-extended gastrin 17 (MeSH C086854)
